Increase, Incomplete ecdysis leads to Increase,  delay in oviposition
Key event relationship 2750, AOP-Wiki
Upstream event: Increase, Incomplete ecdysis
Downstream event: Increase,  delay in oviposition

Part of:
- Doda decarboxylase leading to mortality (AOP 466)